Relations of Homo sapiens GPI in Recon X, through Pathway Commons
Pathway Commons derived these pairs by rule from the database's reactions. Any PMIDs belong to those reactions, and may not test the pair.

GPI catalyses a step that follows the step catalysed by ACO1 [PMID 2241164, 7061426, 7150652, 8530082, 8717435, 16906315 and 1 more]; ACO2 [PMID 2241164, 7061426, 7150652, 8530082, 8717435, 16906315 and 1 more]; ACSL1 [PMID 2241164, 7061426, 7150652, 8530082, 8717435, 16906315 and 1 more]; ACSL3 [PMID 2241164, 7061426, 7150652, 8530082, 8717435, 16906315 and 1 more]; ACSL4 [PMID 2241164, 7061426, 7150652, 8530082, 8717435, 16906315 and 1 more]; ACSL5 [PMID 2241164, 7061426, 7150652, 8530082, 8717435, 16906315 and 1 more]; ACSS1 [PMID 2241164, 7061426, 7150652, 8530082, 8717435, 16906315 and 1 more]; ACSS2 [PMID 2241164, 7061426, 7150652, 8530082, 8717435, 16906315 and 1 more]; ACSS3 [PMID 2241164, 7061426, 7150652, 8530082, 8717435, 16906315 and 1 more]; FBP2 [PMID 819039, 2241164, 7989588, 8530082, 9382095, 9678974 and 3 more]; G6PD [PMID 2241164, 8530082, 19064002]; GNPDA1 [PMID 819039, 2241164, 7989588, 8530082, 9438414, 9714720 and 5 more]; GNPDA2 [PMID 819039, 2241164, 7989588, 8530082, 9438414, 9714720 and 5 more]; HK1 [PMID 2241164, 8530082, 19064002]; HK2 [PMID 2241164, 8530082, 19064002]; HK3 [PMID 2241164, 8530082, 19064002]; HKDC1 [PMID 2241164, 8530082, 19064002]; MPI [PMID 819039, 2241164, 8530082, 19064002]; PFKFB1 [PMID 819039, 2241164, 7574501, 7989588, 8119488, 8530082 and 11 more]; PFKFB2 [PMID 819039, 2241164, 8530082, 11069105, 19064002]; PFKFB3 [PMID 819039, 2241164, 8530082, 17499765, 19064002]; PFKFB4 [PMID 819039, 2241164, 8530082, 8830046, 19064002]; PGM1 [PMID 2241164, 4829444, 8530082, 19064002]; PGM2 [PMID 2241164, 4829444, 8530082, 19064002]; SLC27A2 [PMID 2241164, 7061426, 7150652, 8530082, 8717435, 16906315 and 1 more].
GPI catalyses a step that follows the step catalysed by TALDO1 [PMID 819039, 2241164, 7989588, 8300619, 8530082, 10869557 and 4 more]; TKT [PMID 819039, 2241164, 7989588, 8419340, 8530082, 9357955 and 3 more]; TKTL2 [PMID 819039, 2241164, 8530082, 19064002].
GPI catalyses a step that precedes the step catalysed by ALDH5A1 [PMID 2241164, 4276999, 8530082, 11945275, 19064002]; G6PD [PMID 2241164, 4382012, 5666113, 7989588, 8530082, 10745013 and 5 more]; GFPT1 [PMID 819039, 1460020, 2241164, 8530082, 10198162, 11842094 and 1 more]; GFPT2 [PMID 819039, 1460020, 2241164, 8530082, 10198162, 11842094 and 1 more]; ISYNA1 [PMID 2241164, 8530082, 12941308, 19064002]; KIAA0319 [PMID 2241164, 4276999, 8530082, 11945275, 19064002]; MPI [PMID 819039, 2241164, 8530082, 19064002]; PFKFB1 [PMID 819039, 2241164, 8530082, 12379646, 19064002]; PFKFB2 [PMID 819039, 2241164, 8530082, 11069105, 19064002]; PFKFB3 [PMID 819039, 2241164, 8530082, 17499765, 19064002]; PFKFB4 [PMID 819039, 2241164, 8530082, 8830046, 19064002]; PFKL [PMID 819039, 2241164, 8530082, 19064002, 22923583]; PFKM [PMID 819039, 2241164, 4241008, 8530082, 19064002]; PFKP [PMID 819039, 2241164, 4241008, 8530082, 19064002]; PGM1 [PMID 2241164, 4829444, 7902568, 7989588, 8530082, 11371164 and 4 more]; PGM2 [PMID 2241164, 4829444, 8530082, 19064002]; TALDO1 [PMID 2241164, 8530082, 19064002]; TKT [PMID 2241164, 8530082, 19064002]; TKTL2 [PMID 2241164, 8530082, 19064002].
GPI controls consumption of D-fructose 6-phosphate(2-) [PMID 2241164, 8530082, 19064002]; D-glucopyranose 6-phosphate(2-) [PMID 2241164, 8530082, 19064002].
GPI controls production of D-fructose 6-phosphate(2-) [PMID 2241164, 8530082, 19064002]; D-glucopyranose 6-phosphate(2-) [PMID 2241164, 8530082, 19064002].